B cell differentiation (SBML model, repository sybila/biodivine-boolean-models)

Publication: PMID 26751566

A dynamic model for the regulatory network that controls terminal B cell differentiation

Compartments: extracellular; cytosol

Species
- IL-2 [extracellular]: symbol S_7; fixed. Interleukin-2. Produced by T cells. Involved in Germinal Center maintenance and cell proliferation.
- IL-4 [extracellular]: symbol S_12; fixed. Interleukin 4, produced by T cells
- IL-21 [extracellular]: symbol S_13; fixed. Interleukin 21, produced by T cells. Promotes terminal B cell differentiation to plasma cells.
- Ag [extracellular]: symbol S_16; fixed. Extracellular antigen
- CD40L [extracellular]: symbol S_17; fixed. CD40 ligand
- Irf4 [cytosol]: symbol S_1; initial 0; levels 0-1. Interferon regulatory factor 4.
- CD40 [cytosol]: symbol S_2; initial 0; levels 0-1. Costimulatory receptor expressed on B cell surface. Mediates the direct contact between B and T cells.
- AID [cytosol]: symbol S_3; initial 0; levels 0-1. Single-stranded DNA-specific cytidine deaminase. Involved in somatic hypermutation, gene conversion, and class-switch recombination in B-lymphocytes.
- STAT6 [cytosol]: symbol S_4; initial 0; levels 0-1. Signal transducer and activator of transcription 6
- BCR [cytosol]: symbol S_5; initial 0; levels 0-1. B cell receptor
- IL-2R [cytosol]: symbol S_6; initial 0; levels 0-1. Interleukin 2 receptor
- ERK [cytosol]: symbol S_8; initial 0; levels 0-1. Serine/threonine kinase which acts as an essential component of the MAP kinase signal transduction pathway.
- IL-4R [cytosol]: symbol S_9; initial 0; levels 0-1. Interleukin 4 receptor
- Bach2 [cytosol]: symbol S_10; initial 0; levels 0-1. BTB and CNC homology 1, basic leucine zipper transcription factor 2.Transcriptional regulator that acts as repressor or activator.
- Blimp1 [cytosol]: symbol S_11; initial 0; levels 0-1. PR domain containing 1, with ZNF domain. Transcriptional repressor, drives the maturation of B-lymphocytes into Ig secreting cells.
- Bcl6 [cytosol]: symbol S_14; initial 0; levels 0-1. B-cell CLL/lymphoma 6
- STAT3 [cytosol]: symbol S_15; initial 0; levels 0-1. Signal transducer and activator of transcription 3
- XBP1 [cytosol]: symbol S_18; initial 0; levels 0-1. X-box-binding protein 1. Functions as a transcription factor during endoplasmic reticulum stress by regulating the unfolded protein response. Involved in antibody production by plasma cells.
- NF-kB [cytosol]: symbol S_19; initial 0; levels 0-1. Transcription factor involved in signal transduction.
- STAT5 [cytosol]: symbol S_20; initial 0; levels 0-1. Signal transducer and activator of transcription 5
- IL-21R [cytosol]: symbol S_21; initial 0; levels 0-1. Interleukin 21 receptor.
- Pax5 [cytosol]: symbol S_22; initial 0; levels 0-1. Paired box protein Pax-5. Transcription factor, plays a key role in B cell differentiation.

Logical rules
- Irf4 [cytosol]: level 1 if S_11 = 1 and not (S_14 = 1) or S_19 = 1 or S_1 = 1 and not (S_14 = 1); otherwise 0
   inputs: NF-kB [cytosol] (activates), Irf4 [cytosol] (activates), Blimp1 [cytosol] (activates), Bcl6 [cytosol] (inhibits)
   Irf4 is induced in response to CD40L signals, transduced by the node NF-kappaB. Irf4 regulates its own activation and is positively regulated by Blimp1 if its inhibitor Bcl6 is off.
- CD40 [cytosol]: level 1 if S_17 = 1; otherwise 0
   inputs: CD40L [extracellular] (activates)
   The CD40 node is activated by the input node CD40L simulating the direct contact of B with T cells mediated by the union of the CD40 receptor with its ligand CD40L.
- AID [cytosol]: level 1 if S_19 = 1 and S_22 = 1 and not (S_11 = 1) or S_4 = 1 and not (S_11 = 1); otherwise 0
   inputs: STAT6 [cytosol] (activates), NF-kB [cytosol] (activates), Blimp1 [cytosol] (inhibits), Pax5 [cytosol] (inhibits)
   AID node is positively regulated by the presence of Pax5 in response to CD40 and IL-4 signals, transduced by NF-kappaB and STAT6 respectively. AID is active only if its inhibitor Blimp1 is absent.
- STAT6 [cytosol]: level 1 if S_9 = 1; otherwise 0
   inputs: IL-4R [cytosol] (activates)
   Activation of the IL-4R receptor induces STAT6 in response to IL-4 stimulation.
- BCR [cytosol]: level 1 if S_16 = 1; otherwise 0
   inputs: Ag [extracellular] (activates)
   BCR is activated and translocated by the presence of extracellular antigen inducing a intracellular signaling response
- IL-2R [cytosol]: level 1 if S_7 = 1; otherwise 0
   inputs: IL-2 [extracellular] (activates)
   The IL-2R node is induced by the input node IL-2, simulating the activation of the IL-2R receptor by IL-2 stimulation, a signal involved in differentiation of germinal center B cells.
- ERK [cytosol]: level 1 if S_5 = 1; otherwise 0
   inputs: BCR [cytosol] (activates)
   BCR cross-linking promotes ERK activation after Ag stimulation.
- IL-4R [cytosol]: level 1 if S_12 = 1; otherwise 0
   inputs: IL-4 [extracellular] (activates)
   The IL-4 input node induces the IL-4R node simulating the activation of the IL-4R receptor activation by the cytokine IL-4 required for GC differentiation.
- Bach2 [cytosol]: level 1 if S_22 = 1 and not (S_11 = 1); otherwise 0
   inputs: Blimp1 [cytosol] (inhibits), Pax5 [cytosol] (activates)
   Bach2 node is activated if its positive regulator Pax5 is active and the suppressor Blimp1 is absent.
- Blimp1 [cytosol]: level 1 if S_15 = 1 and not (S_10 = 1 or S_22 = 1 or S_14 = 1) or S_8 = 1 and not (S_10 = 1 or S_22 = 1 or S_14 = 1) or S_1 = 1 and (not (S_14 = 1) or not (S_22 = 1) or not (S_10 = 1)) and not (S_10 = 1 or S_22 = 1 or S_14 = 1); otherwise 0
   inputs: Irf4 [cytosol] (activates), ERK [cytosol] (activates), Bcl6 [cytosol] (inhibits), STAT3 [cytosol] (activates), Bach2 [cytosol] (inhibits), Pax5 [cytosol] (inhibits)
   Blimp1 is activated by Irf4 if all its inhibitors, Pax5, Bcl6 and Bach2 are inactive. Blimp1 is induced by Ag and IL-21 which are transduced by ERK and STAT3, respectively.
- Bcl6 [cytosol]: level 1 if S_14 = 1 and S_22 = 1 and not (S_11 = 1 or S_8 = 1 or S_1 = 1) or S_20 = 1 and not (S_11 = 1 or S_8 = 1 or S_1 = 1) or S_4 = 1 and not (S_11 = 1 or S_8 = 1 or S_1 = 1); otherwise 0
   inputs: STAT5 [cytosol] (activates), STAT6 [cytosol] (activates), ERK [cytosol] (inhibits), Irf4 [cytosol] (inhibits), Blimp1 [cytosol] (inhibits), Bcl6 [cytosol] (activates), Pax5 [cytosol] (activates)
   The node Bcl6 is induced in response to IL-2 and IL-4, transduced by STAT5 and STAT6 respectively. Its activation depends on the presence of Pax5, and on the mechanisms maintaining its own expression. Bcl6 node is repressed if either the nodes Blimp1, Irf4 or ERK are active.
- STAT3 [cytosol]: level 1 if S_21 = 1; otherwise 0
   inputs: IL-21R [cytosol] (activates)
   IL-21 signals are transduced by STAT3, represented in the model as a positive interaction of the IL-21R receptor with STAT3.
- XBP1 [cytosol]: level 1 if S_11 = 1 and not (S_22 = 1); otherwise 0
   inputs: Blimp1 [cytosol] (activates), Pax5 [cytosol] (inhibits)
   XBP1 is activated by Blimp1 if the suppressor Pax5 is absent.
- NF-kB [cytosol]: level 1 if S_2 = 1; otherwise 0
   inputs: CD40 [cytosol] (activates)
   Activation of the CD40 receptor promotes the activation of the transcription factor NF-$\\kappa$B in response to CD40L stimulation.
- STAT5 [cytosol]: level 1 if S_6 = 1; otherwise 0
   inputs: IL-2R [cytosol] (activates)
   Activation of the IL-2R receptor by IL-2 induces STAT5 activation.
- IL-21R [cytosol]: level 1 if S_13 = 1; otherwise 0
   inputs: IL-21 [extracellular] (activates)
   The IL-21R receptor is induced by IL-21, a signal required for differentiation toward plasma cells.
- Pax5 [cytosol]: level 1 if S_22 = 1 and (not (S_1 = 1) or S_22 = 1) and not (S_8 = 1 or S_11 = 1) or not (S_8 = 1 or S_1 = 1 or S_11 = 1 or S_22 = 1); otherwise 0
   inputs: ERK [cytosol] (inhibits), Irf4 [cytosol] (inhibits), Blimp1 [cytosol] (inhibits), Pax5 [cytosol] (activates)
   Pax5 is maintained active by low levels of Irf4 and possibly by a positive regulatory circuit with Ebf1 that plays a key role during early B cell differentiation, included as a positive autoregulatory interaction. Pax5 is inhibited if Blimp1 or ERK are present.